Caption: The biosynthetic pathway of phenolic compounds. Green region indicates C6C3C6-compounds; Orange region indicates C6C3-compounds; Yellow region indicates C6C1-compounds; Purple region indicates a class of metabolites. Red indicates the key enzymes, the following abbreviations are used for different pathway enzymes: CM (chorismate mutase), ICS (isochorismate synthase), PAL (phenylalanine ammonia-lyase), C4H (trans-cinnamate 4-monooxygenase), and AS (amyrin synthase). The solid-line arrow represents one-step reaction, and dashed-line arrow means multi-steps reactions.
Paper: The Combined Effects of Ethylene and MeJA on Metabolic Profiling of Phenolic Compounds in Catharanthus roseus Revealed by Metabolomics Analysis. Jia Liu, et al. Front Physiol. 2016;7:217. PMC4895121, F1
Pathway figure: The biosynthetic pathway of phenolic compounds
